1,4-dihydroxy-2-naphthoate biosynthesis in Shewanella oneidensis (strain ATCC 700550 / JCM 31522 / CIP 106686 / LMG 19005 / NCIMB 14063 / MR-1)

Class: Quinol/quinone metabolism

Sub-pathway: 1,4-dihydroxy-2-naphthoate from chorismate
Step 2 of 7: 2-succinyl-5-enolpyruvyl-6-hydroxy-3-cyclohexene-1-carboxylate synthase, gene menD (SO_4573), UniProt Q8E8T4, EC 2.2.1.9
  isochorismate + 2-oxoglutarate + H(+) = 5-enolpyruvoyl-6-hydroxy-2-succinyl-cyclohex-3-ene-1-carboxylate + CO2 [RHEA:25593]
  Cofactors: Mg(2+), Mn(2+), thiamine diphosphate
  Function: Catalyzes the thiamine diphosphate-dependent decarboxylation of 2-oxoglutarate and the subsequent addition of the resulting succinic semialdehyde-thiamine pyrophosphate anion to isochorismate to yield 2-succinyl-5-enolpyruvyl-6-hydroxy-3-cyclohexene-1-carboxylate (SEPHCHC).
  Evidence for the pathway: by sequence model
